Ecm1 (MGI:MGI:103060)
Organism: Mus musculus
Type: Gene Ontology causal activity model

Annotated activities:
- Ecm1 has interleukin-2 receptor binding; input Il2ra [PMID 21217760]
- Ecm1 acts causally upstream of or within regulation of T cell migration [PMID 21217760]
- Ecm1 acts causally upstream of or within regulation of type 2 immune response [PMID 21217760]
- Ecm1 acts causally upstream of or within negative regulation of cytokine-mediated signaling pathway [PMID 21217760]
- Ecm1 acts causally upstream of or within regulation of transcription by RNA polymerase II [PMID 21217760]
- Ecm1 acts causally upstream of or within regulation of bone mineralization [PMID 20138147]
- Ecm1 acts causally upstream of or within inflammatory response [PMID 21217760]
- Ecm1 acts causally upstream of or within chondrocyte development [PMID 20138147]
- Ecm1 acts causally upstream of or within endochondral bone growth [PMID 20138147]
- Ecm1 has protein binding; input Comp [PMID 20138147]
Other statements:
- Ecm1 (located in extracellular region) [PMID 7608209]